MNXR139394: thiocyanate aminohydrolase

Reaction: thiocyanate (MNXM1363636) + 2 H(+) (MNXM1) + H2O (WATER) = carbonyl sulfide (MNXM2984) + NH4(+) (MNXM729302)
Mass and charge balanced.
Compounds:
- thiocyanate (MNXM1363636; chebi:18022), CNS, charge -1, SMILES N#C[S-]
- H(+) (MNXM1; mnx:PROTON), H, charge 1, SMILES [H+]
- H2O (WATER; mnx:WATER), H2O, charge 0, SMILES [H]O[H]
- carbonyl sulfide (MNXM2984; chebi:16573), COS, charge 0, SMILES O=C=S
- NH4(+) (MNXM729302; chebi:28938), H4N, charge 1, SMILES [H][N+]([H])([H])[H]
EC numbers: 3.5.5.8 (thiocyanate hydrolase)

The same reaction in each source database:
- KEGG R05780 (thiocyanate aminohydrolase): Thiocyanate + 2 H2O <=> Carbonyl sulfide + Ammonia + HO-
- MetaCyc RXN-1761: H+ + thiocyanate + 2 H2O => carbonyl sulfide + ammonium + OH-
- Rhea 21464: thiocyanate + H2O + 2 H(+) = carbonyl sulfide + NH4(+)
- ModelSEED rxn04031 (thiocyanate aminohydrolase; R05780; thiocyanate hydrolase): H2O + 2 H+ + Thiocyanate = NH3 + Carbonyl sulfide
- ModelSEED rxn44306: H2O + 2 H+ + Thiocyanate = Carbonyl sulfide + NH4+
